MNXR198175: 5-amino-4-chloro-2-(2',3'-dihydroxyphenyl)-3(2H)-pyridazinone 1',2'-oxidoreductase (decyclizing)

Reaction: 5-Amino-4-chloro-2-(2-hydroxymuconoyl)-3(2H)-pyridazinone (MNXM1371732) + H(+) (MNXM1) = 5-amino-4-chloro-2-(2,3-dihydroxyphenyl)pyridazin-3(2H)-one (MNXM4386) + O2 (MNXM735438)
Mass and charge balanced.
EC numbers: 1.13.11.36 (chloridazon-catechol dioxygenase)

The same reaction in each source database:
- ModelSEED rxn03157 (5-amino-4-chloro-2-(2',3'-dihydroxyphenyl)-3(2H)-pyridazinone 1',2'-oxidoreductase (decyclizing); 1,2-oxidoreductase (decyclizing); 5-Amino-4-chloro-2-(2,3-dihydroxyphenyl)-3(2H)-pyridazinone; 5-amino-4-chloro-2-(2,3-dihydroxyphenyl)-3(2H)-pyridazinone 1,2-oxidoreductase (decyclizing); R04602; chloridazon-catechol dioxygenase): O2 + 5-Amino-4-chloro-2-(2,3-dihydroxyphenyl)-3(2H)-pyridazinone = 2 H+ + 5-Amino-4-chloro-2-(2-hydroxymuconoyl)-3(2H)-pyridazinone
